Complex: SMAD4-TP53-WWOX complex
Species: Homo sapiens
Database: CORUM
Description: Hyaluronan induces the signaling pathways for the SMAD4-TP53-WWOX complex, which causes membrane blebbing but without cell death.
Cell line: DU145 cells
Purification: fluorescent resonance energy transfer
Reference: PMID 27845895

Subunits (3):
- WWOX (WW domain containing oxidoreductase): WW domain-containing oxidoreductase
- SMAD4 (SMAD family member 4): Mothers against decapentaplegic homolog 4
- TP53 (tumor protein p53): Cellular tumor antigen p53
